Organism: Homo sapiens

Subunits
Lysine-specific histone demethylase 1A (KDM1A, UniProt O60341), EC 1.-.-.-. Histone demethylase that demethylates both 'Lys-4' (H3K4me) and 'Lys-9' (H3K9me) of histone H3, thereby acting as a coactivator or a corepressor, depending on the context. Acts by oxidizing the substrate by FAD to generate the corresponding imine that is subsequently hydrolyzed. Acts as a corepressor by mediating demethylation of H3K4me, a specific tag for epigenetic transcriptional activation. Demethylates both mono- (H3K4me1) and di-methylated (H3K4me2) H3K4me. May play a role in the repression of neuronal genes. Alone, it is unable to demethylate H3K4me on nucleosomes and requires the presence of RCOR1/CoREST to achieve such activity. Also acts as a coactivator of androgen receptor (ANDR)-dependent transcription, by being recruited to ANDR target genes and mediating demethylation of H3K9me, a specific tag for epigenetic transcriptional repression. The presence of PRKCB in ANDR-containing complexes, which mediates phosphorylation of 'Thr- 6' of histone H3 (H3T6ph), a specific tag that prevents demethylation H3K4me, prevents H3K4me demethylase activity of KDM1A. Demethylates di-methylated 'Lys-370' of p53/TP53 which prevents interaction of p53/TP53 with TP53BP1 and represses p53/TP53-mediated transcriptional activation. Demethylates and stabilizes the DNA methylase DNMT1. Required for gastrulation during embryogenesis
Breast cancer type 2 susceptibility protein (BRCA2, UniProt P51587). Involved in double-strand break repair and/or homologous recombination. Binds RAD51 and potentiates recombinational DNA repair by promoting assembly of RAD51 onto single-stranded DNA (ssDNA). Acts by targeting RAD51 to ssDNA over double-stranded DNA, enabling RAD51 to displace replication protein-A (RPA) from ssDNA and stabilizing RAD51-ssDNA filaments by blocking ATP hydrolysis. Part of a PALB2-scaffolded HR complex containing RAD51C and which is thought to play a role in DNA repair by HR. May participate in S phase checkpoint activation. Binds selectively to ssDNA, and to ssDNA in tailed duplexes and replication fork structures. May play a role in the extension step after strand invasion at replication-dependent DNA double-strand breaks; together with PALB2 is involved in both POLH localization at collapsed replication forks and DNA polymerization activity. In concert with NPM1, regulates centrosome duplication. Interacts with the TREX-2 complex (transcription and export complex 2) subunits PCID2 and DSS1, and is required to prevent R-loop-associated DNA damage and thus transcription-associated genomic instability. Silencing of BRCA2 promotes R-loop accumulation at actively transcribed genes in replicating and non-replicating cells, suggesting that BRCA2 mediates the control of R-loop associated genomic instability, independently of its known role in homologous recombination (PubMed:24896180).
Histone deacetylase 1 (HDAC1, UniProt Q13547), EC 3.5.1.98. Responsible for the deacetylation of lysine residues on the N-terminal part of the core histones (H2A, H2B, H3 and H4). Histone deacetylation gives a tag for epigenetic repression and plays an important role in transcriptional regulation, cell cycle progression and developmental events. Histone deacetylases act via the formation of large multiprotein complexes. Deacetylates SP proteins, SP1 and SP3, and regulates their function. Component of the BRG1-RB1-HDAC1 complex, which negatively regulates the CREST-mediated transcription in resting neurons. Upon calcium stimulation, HDAC1 is released from the complex and CREBBP is recruited, which facilitates transcriptional activation. Deacetylates TSHZ3 and regulates its transcriptional repressor activity. Deacetylates 'Lys-310' in RELA and thereby inhibits the transcriptional activity of NF-kappa-B. Deacetylates NR1D2 and abrogates the effect of KAT5-mediated relieving of NR1D2 transcription repression activity. Component of a RCOR/GFI/KDM1A/HDAC complex that suppresses, via histone deacetylase (HDAC) recruitment, a number of genes implicated in multilineage blood cell development. Involved in CIART-mediated transcriptional repression of the circadian transcriptional activator: CLOCK-ARNTL/BMAL1 heterodimer. Required for the transcriptional repression of circadian target genes, such as PER1, mediated by the large PER complex or CRY1 through histone deacetylation.
Histone deacetylase 2 (HDAC2, UniProt Q92769), EC 3.5.1.98. Forms transcriptional repressor complexes by associating with MAD, SIN3, YY1 and N-COR. Interacts in the late S-phase of DNA-replication with DNMT1 in the other transcriptional repressor complex composed of DNMT1, DMAP1, PCNA, CAF1. Deacetylates TSHZ3 and regulates its transcriptional repressor activity
SWI/SNF-related matrix-associated actin-dependent regulator of chromatin subfamily E member 1-related (HMG20B, UniProt Q9P0W2). Required for correct progression through G2 phase of the cell cycle and entry into mitosis. Required for RCOR1/CoREST mediated repression of neuronal specific gene promoters.
PHD finger protein 21A (PHF21A, UniProt Q96BD5). Component of the BHC complex, a corepressor complex that represses transcription of neuron-specific genes in non-neuronal cells. The BHC complex is recruited at RE1/NRSE sites by REST and acts by deacetylating and demethylating specific sites on histones, thereby acting as a chromatin modifier. In the BHC complex, it may act as a scaffold. Inhibits KDM1A-mediated demethylation of 'Lys-4' of histone H3 in vitro, suggesting a role in demethylation regulation.
REST corepressor 1 (RCOR1, UniProt Q9UKL0). Essential component of the BHC complex, a corepressor complex that represses transcription of neuron-specific genes in non-neuronal cells. The BHC complex is recruited at RE1/NRSE sites by REST and acts by deacetylating and demethylating specific sites on histones, thereby acting as a chromatin modifier. In the BHC complex, it serves as a molecular beacon for the recruitment of molecular machinery, including MeCP2 and SUV39H1, that imposes silencing across a chromosomal interval. Plays a central role in demethylation of Lys-4 of histone H3 by promoting demethylase activity of KDM1A on core histones and nucleosomal substrates. It also protects KDM1A from the proteasome. Component of a RCOR/GFI/KDM1A/HDAC complex that suppresses, via histone deacetylase (HDAC) recruitment, a number of genes implicated in multilineage blood cell development and controls hematopoietic differentiation.

Enzyme or complex: BRAF53-BRCA2 complex